Text mining of the figure suggests these Homo sapiens genes: TP53, PMEL, DCT, TYRP1, MC1R, MITF

Caption: Melanin production. (1) The production of melanin, a process called melanogenesis, is activated upon UV exposure. (2) UV radiation damages the DNA in the keratinocytes, activating the TP53 pathway, which results in the production of αMSH. αMSH is secreted from the keratinocytes and binds to the MC1R on the melanocyte. (3) cAMP levels are then increased within the melanocytes, activating protein kinase A (PKA). PKA activation induces the recruitment of CRE-binding (CREB) protein and thereby the transcriptional activity of MITF. (4) MITF activates the transcription of pigment genes, including TYR, TYRP1, DCT, and PMEL, which are transported to the membrane-bound melanosome. (5) Matured melanosomes are then transferred from melanocytes to keratinocytes to protect them against UV light. Created with BioRender.com (accessed on 19 September 2023).
Paper: Exploring the Complex and Multifaceted Interplay between Melanoma Cells and the Tumor Microenvironment. Magdalena Kuras, et al. Int J Mol Sci. 2023 Sep;24(18):14403. PMC10531837, F1
Pathway figure: Melanin production
